Reaction: O2 + Osmium complex <-> 2 H2O + Oxidized osmium complex (SABIO-RK)

Streptomyces coelicolor: laccase (EC 1.10.3.2), SCO6712 (Q9XAL8). Source: Oxygen- reducing enzyme cathodes produced from SLAC, a small laccase from Streptomyces coelicolor (PMID 18096378).
  O2 + Osmium complex => H2O + Oxidized osmium complex; cofactor Cu2+; rate law Michaelis-Menten; recombinant; pH 7, 40 °C; concentration(Osmium complex) 0 to 0.0002 M, kcat 110 ± 10 s^-1, Km(Osmium complex) 1e-05 ± 2e-06 M
Trametes versicolor: laccase (EC 1.10.3.2). Source: Oxygen- reducing enzyme cathodes produced from SLAC, a small laccase from Streptomyces coelicolor (PMID 18096378).
  Osmium complex + O2 => H2O + Oxidized osmium complex; rate law Michaelis-Menten; pH 4, 40 °C; concentration(Osmium complex) 0 to 0.0002 M, kcat 140 s^-1